Organism: Corynebacterium amycolatum SK46
Source: RegPrecise 3
Regulator type: Transcription factor
Regulation mode: repressor
Size: 3 genes in 2 operons
Method: comparative genomics reconstruction; positions are relative to the first gene's start codon

Regulated operons:
Operon groL2
  Sites: CTTGCACTCGATGGGGTTGAGTGCTAG at -249 (score 6.2); TTAGCACTTGCTCTAATTGAGTGCTAA at -213 (score 7.2)
  groL2 (CORAM0001_1328): Heat shock protein 60 family chaperone GroEL
Operon groS-groL1
  Sites: TTAGCGCTCACTATGGTTGAGTGTTAG at -154 (score 6); TTAGCACTTGCAGGGGTAGAGTGCTAA at -131 (score 5.8)
  groS (CORAM0001_0268): Heat shock protein 60 family co-chaperone GroES
  groL1 (CORAM0001_0269): Heat shock protein 60 family chaperone GroEL

Regulon: HrcA regulon
Biological process: Heat shock response
Effector: Heat shock
Regulator family: HrcA
Regulator locus tag: CORAM0001_1543
Regulog: HrcA - Corynebacteriaceae
